Subunit: IL9R
Organism: Homo sapiens

Complexes listed under this subunit:
- IL9 x8, IL9R x8 [PDB; PDB:7ox5]